Organisms with evidence: not recorded in this copy
Source: MetaCyc

Steps:
1. reaction without a stored equation

This is the pathway macrocyclic archaeol phospholipid biosynthesis

Identifier: PWY-8415
Pathway class: Archaeal Lipid Biosynthesis
Expected taxonomic range: Archaea
